Pathway figure: The microbiota–SCFA–FFAR2–NLRP3–IL-1B signaling pathway underlying the synergistic antidepressant effects of DJZT combined with ketamine
Paper: Microbiota-Derived SCFAs Mediate the Synergistic Antidepressant Effects of Dajianzhong Decoction and Ketamine via FFAR2-NLRP3-IL-1β Signaling. Wenting Zhang, et al. Pharmaceuticals (Basel). 2026 Jun;19(6). PMC13304611, F8
Candidate Mus musculus genes, from OCR of the figure and alias matching: Ffar2, Nlrp3, Il1

Caption: Schematic illustration of the microbiota–SCFA–FFAR2–NLRP3–IL-1β signaling pathway underlying the synergistic antidepressant effects of DJZT combined with ketamine. In chronic stress or MDD, gut microbiota dysbiosis has been observed, with reductions in SCFA-associated bacteria (e.g., Alistipes) and lower levels of key SCFAs, especially acetic acid and isobutyric acid. This is accompanied by downregulation of FFAR2 signaling and activation of neuroinflammatory pathways, including the NLRP3 inflammasome and IL-1β, in the mPFC, ultimately leading to microglia activation, synaptic dysfunction, and depressive-like behaviors. By contrast, DJZT combined with ketamine remodels the gut microbiota, restores SCFA production, and increases circulating levels of acetic acid and isobutyric acid. These metabolites activate FFAR2 signaling in the mPFC, suppress neuroinflammation, and preserve synaptic function. In conclusion, DJZT appears to synergize with ketamine by modulating a microbiota–SCFA–FFAR2–NLRP3–IL-1β signaling axis, which may link peripheral microbial metabolism to central neuroimmune regulation. Arrows indicate signaling direction, blunt-ended lines (⊣) indicate inhibition, upward arrows (↑) indicate activation or upregulation, and downward arrows (↓) indicate downregulation of expression
